1-(4-Methoxyphenyl)-N-methyl-N-[(3-methyloxetan-3-yl)methyl]methanamine + H2O <=> 2-({[(4-Methoxyphenyl)methyl](methyl)amino}methyl)-2-methylpropane-1,3-diol
KEGG reaction R11930

[Equation]
1-(4-Methoxyphenyl)-N-methyl-N-[(3-methyloxetan-3-yl)methyl]methanamine + H2O <=> 2-({[(4-Methoxyphenyl)methyl](methyl)amino}methyl)-2-methylpropane-1,3-diol

[Compounds]
  H2O (C00001, H2O)
  1-(4-Methoxyphenyl)-N-methyl-N-[(3-methyloxetan-3-yl)methyl]methanamine (C21775, C14H21NO2)
  2-({[(4-Methoxyphenyl)methyl](methyl)amino}methyl)-2-methylpropane-1,3-diol (C21776, C14H23NO3)

[Substrate-product pairs]
  1-(4-Methoxyphenyl)-N-methyl-N-[(3-methyloxetan-3-yl)methyl]methanamine / 2-({[(4-Methoxyphenyl)methyl](methyl)amino}methyl)-2-methylpropane-1,3-diol (RC03509)

[Enzymes]
  and (EC 3.3.2.9)

[Comment]
  oxetane hydrolase

[Cross-references]
  RHEA: 55767
